UMP biosynthesis via de novo pathway in Escherichia coli (strain ATCC 8739 / DSM 1576 / NBRC 3972 / NCIMB 8545 / WDCM 00012 / Crooks)

Class: Pyrimidine metabolism

Sub-pathway: (S)-dihydroorotate from bicarbonate
Step 2 of 3: Aspartate carbamoyltransferase catalytic subunit, gene pyrB (EcolC_3766), UniProt B1ISW0, EC 2.1.3.2
  carbamoyl phosphate + L-aspartate = N-carbamoyl-L-aspartate + phosphate + H(+) [RHEA:20013]
  Evidence for the pathway: by sequence model
Step 3 of 3: Dihydroorotase, gene pyrC (EcolC_2538), UniProt B1IV40, EC 3.5.2.3
  (S)-dihydroorotate + H2O = N-carbamoyl-L-aspartate + H(+) [RHEA:24296]
  Cofactors: Zn(2+)
  Function: Catalyzes the reversible cyclization of carbamoyl aspartate to dihydroorotate.
  Evidence for the pathway: by sequence model

Sub-pathway: orotate from (S)-dihydroorotate (quinone route)
Step 1 of 1: Dihydroorotate dehydrogenase (quinone), gene pyrD (EcolC_2651), UniProt B1IVY7, EC 1.3.5.2
  (S)-dihydroorotate + a quinone = orotate + a quinol [RHEA:30187]
  Cofactors: FMN
  Location: Cell membrane; Peripheral membrane protein
  Evidence for the pathway: by sequence model

Sub-pathway: UMP from orotate
Step 1 of 2: Orotate phosphoribosyltransferase, gene pyrE (EcolC_0069), UniProt B1IYV8, EC 2.4.2.10
  orotidine 5'-phosphate + diphosphate = orotate + 5-phospho-alpha-D-ribose 1-diphosphate [RHEA:10380]
  Cofactors: Mg(2+)
  Evidence for the pathway: by sequence model
Step 2 of 2: Orotidine 5'-phosphate decarboxylase, gene pyrF (EcolC_2345), UniProt B1ITH3, EC 4.1.1.23
  orotidine 5'-phosphate + H(+) = UMP + CO2 [RHEA:11596]
  Function: Catalyzes the decarboxylation of orotidine 5'-monophosphate (OMP) to uridine 5'-monophosphate (UMP).
  Evidence for the pathway: by sequence model
